# C1y-C1y:*-*:C1x+C5x+C8y-C1x+C5x+C8y
KEGG reaction class RC03574 (atom-type changes at the reaction centre, the different atoms and the matched atoms)

## Substrate-product pairs
(R)-Dihydrodaidzein / (S)-Dihydrodaidzein

## Reactions
(R)-Dihydrodaidzein <=> (S)-Dihydrodaidzein (R13055)

## Pathways
Degradation of flavonoids (rn00946)
Metabolic pathways (rn01100)

## Orthologs
dihydrodaizein racemase [EC:5.1.-.-] (K26175)
